# Dipivefrin (USAN)
KEGG drug D02349
Also called: Dipivefrine (INN)

## Properties
- Formula: C19H29NO5
- Exact mass: 351.2046
- Mol weight: 351.44

## Efficacy
- Antiglaucoma, Adrenergic receptor agonist

## Targets
- ADRA1
- ADRA2
- ADRB

## Pathways of the targets
- Neuroactive ligand-receptor interaction (hsa04080)
- Vascular smooth muscle contraction (hsa04270)

## Class
- Cardiovascular agent
- DG01456  Adrenergic receptor agonist
- DG01951  Catecholamine adrenergic receptor agonist
- Ophthalmic agent
- DG03201  Intraocular pressure lowering agent

## Classification
- Anatomical Therapeutic Chemical (ATC) classification > S SENSORY ORGANS > S01 OPHTHALMOLOGICALS > S01E ANTIGLAUCOMA PREPARATIONS AND MIOTICS > S01EA Sympathomimetics in glaucoma therapy > S01EA02 Dipivefrine
- Drug groups > Cardiovascular agent > DG01456  Adrenergic receptor agonist > DG01129  Dipivefrine
- Drug groups > Cardiovascular agent > DG01951  Catecholamine adrenergic receptor agonist > DG01129  Dipivefrine
- Drug groups > Ophthalmic agent > DG03201  Intraocular pressure lowering agent > DG01129  Dipivefrine
- Target-based classification of drugs > G Protein-coupled receptors > Rhodopsin family > Adrenaline > ADRA1
- Target-based classification of drugs > G Protein-coupled receptors > Rhodopsin family > Adrenaline > ADRA2
- Target-based classification of drugs > G Protein-coupled receptors > Rhodopsin family > Adrenaline > ADRB

## Comment
- Active form of prodrug: Adrenaline (Epinephrine)
- Catecholamine derivative
- Same as: C06963
- ATC code: S01EA02
- Chemical structure group: DG01129

## Cross-references
- CAS: 52365-63-6
- PubChem: 7849408
- ChEBI: 4646
- LigandBox: D02349
- NIKKAJI: J244.400C
